Pathway: L-lysine biosynthesis via DAP pathway
Organism: Corynebacterium glutamicum (strain ATCC 13032 / DSM 20300 / JCM 1318 / BCRC 11384 / CCUG 27702 / LMG 3730 / NBRC 12168 / NCIMB 10025 / NRRL B-2784 / 534)

Class: Amino-acid biosynthesis

Sub-pathway: (S)-tetrahydrodipicolinate from L-aspartate
Step 1 of 4: Aspartokinase, gene lysC (Cgl0251), UniProt P26512, EC 2.7.2.4
  L-aspartate + ATP = 4-phospho-L-aspartate + ADP [RHEA:23776]
  Regulation: Feedback inhibition by lysine and threonine, but he enzyme is moderately inhibited by lysine alone, and threonine alone has no effect.
Step 2 of 4: Aspartate-semialdehyde dehydrogenase, gene asd (Cgl0252), UniProt P0C1D8, EC 1.2.1.11
  L-aspartate 4-semialdehyde + phosphate + NADP(+) = 4-phospho-L-aspartate + NADPH + H(+) [RHEA:24284]
  Evidence for the pathway: by sequence model
Step 3 of 4: 4-hydroxy-tetrahydrodipicolinate synthase, gene dapA (Cgl1971), UniProt P19808, EC 4.3.3.7
  L-aspartate 4-semialdehyde + pyruvate = (2S,4S)-4-hydroxy-2,3,4,5-tetrahydrodipicolinate + H2O + H(+) [RHEA:34171]
  Location: Cytoplasm
  Evidence for the pathway: by sequence model
Step 4 of 4: 4-hydroxy-tetrahydrodipicolinate reductase, gene dapB (Cgl1973), UniProt P40110, EC 1.17.1.8
  (S)-2,3,4,5-tetrahydrodipicolinate + NAD(+) + H2O = (2S,4S)-4-hydroxy-2,3,4,5-tetrahydrodipicolinate + NADH + H(+) [RHEA:35323]
  (S)-2,3,4,5-tetrahydrodipicolinate + NADP(+) + H2O = (2S,4S)-4-hydroxy-2,3,4,5-tetrahydrodipicolinate + NADPH + H(+) [RHEA:35331]
  Location: Cytoplasm
  Function: Catalyzes the conversion of 4-hydroxy-tetrahydrodipicolinate (HTPA) to tetrahydrodipicolinate.
  Evidence for the pathway: by sequence model

Sub-pathway: DL-2,6-diaminopimelate from (S)-tetrahydrodipicolinate
Step 1 of 1: Meso-diaminopimelate D-dehydrogenase, gene ddh (Cgl2617), UniProt P04964, EC 1.4.1.16
  meso-2,6-diaminopimelate + NADP(+) + H2O = (S)-2-amino-6-oxoheptanedioate + NH4(+) + NADPH + H(+) [RHEA:13561] PMID:8865347
  Regulation: L,L-2,6-diaminopimelate and D,D-2,6-diaminopimelate competitively inhibit the oxidative deamination of meso-2,6-diaminopimelate. The enzyme is also inhibited by L-cysteine, and by p-chloromercuribenzoate, iodoacetic acid and HgCl(2) in vitro.

Sub-pathway: LL-2,6-diaminopimelate from (S)-tetrahydrodipicolinate (succinylase route)
Step 1 of 3: 2,3,4,5-tetrahydropyridine-2,6-dicarboxylate N-succinyltransferase, gene dapD (Cgl1106), UniProt Q8NRE3, EC 2.3.1.117
  (S)-2,3,4,5-tetrahydrodipicolinate + succinyl-CoA + H2O = (S)-2-succinylamino-6-oxoheptanedioate + CoA [RHEA:17325]
  Location: Cytoplasm
  Evidence for the pathway: by sequence model
Step 3 of 3: Succinyl-diaminopimelate desuccinylase, gene dapE (Cgl1109), UniProt Q59284, EC 3.5.1.18
  N-succinyl-(2S,6S)-2,6-diaminopimelate + H2O = (2S,6S)-2,6-diaminopimelate + succinate [RHEA:22608]
  Cofactors: Zn(2+), Co(2+)

Sub-pathway: DL-2,6-diaminopimelate from LL-2,6-diaminopimelate
Step 1 of 1: Diaminopimelate epimerase, gene dapF (Cgl1943), UniProt Q8NP73, EC 5.1.1.7
  (2S,6S)-2,6-diaminopimelate = meso-2,6-diaminopimelate [RHEA:15393] PMID:12948639
  Location: Cytoplasm
  Evidence for the pathway: experimental (PMID:12948639)

Sub-pathway: L-lysine from DL-2,6-diaminopimelate
Step 1 of 1: Diaminopimelate decarboxylase, gene lysA (Cgl1180), UniProt P09890, EC 4.1.1.20
  meso-2,6-diaminopimelate + H(+) = L-lysine + CO2 [RHEA:15101]
  Cofactors: pyridoxal 5'-phosphate
  Evidence for the pathway: by sequence model
